Organism: Homo sapiens
Source: UbiBrowser, known E3 ligase substrates

Substrates (7):
- EGFR (epidermal growth factor receptor): PMID 33996800
- ZNRF1 (zinc and ring finger 1): PMID 14561866
- CAV1 (caveolin 1): PMID 28593998
- TLR3 (toll like receptor 3): PMID 37158982
- GLUL (glutamate-ammonia ligase): PMID 14561866
- RIPK2 (receptor interacting serine/threonine kinase 2): PMID 28656966
- AKT1 (AKT serine/threonine kinase 1): PMID 14561866

E3 family: RING
E3 ubiquitin ligase: ZNRF1 (zinc and ring finger 1)
